# Second/third-generation tyrosine kinase inhibitor to ALK fusion
KEGG network element N10004, Homo sapiens
Type: Drug target

## Definition
(Alectinib,Ceritinib,Brigatinib,Lorlatinib) -| EML4-ALK*

## Steps
Step 1: (Alectinib,Ceritinib,Brigatinib,Lorlatinib) ((Alectinib hydrochloride (JAN), Ceritinib (JAN/USAN/INN), Brigatinib (JAN/USAN), Lorlatinib (JAN/USAN/INN))) inhibits EML4-ALK* (ALK*).

## Variants
238v2  First generation TKI-resistant ALK1 mutation

## Perturbants
D10450  Alectinib
D10551  Ceritinib
D10866  Brigatinib
D11012  Lorlatinib

## Genes
ALK; ALK receptor tyrosine kinase (GeneID 238)

## References
Wu J et al. Second- and third-generation ALK inhibitors for non-small cell lung cancer. J Hematol Oncol 9:19 (2016) doi:10.1186/s13045-016-0251-8
Zhang S et al. The Potent ALK Inhibitor Brigatinib (AP26113) Overcomes Mechanisms of Resistance to First- and Second-Generation ALK Inhibitors in Preclinical Models. Clin Cancer Res 22:5527-5538 (2016) doi:10.1158/1078-0432.CCR-16-0569
